Text mining of the figure suggests these Homo sapiens genes: LRP6, LRP5, DKK1, LDHA, APC, PTEN, CTNNB1, GSK3B

Caption: Canonical WNT/β-catenin pathway, Warburg glycolysis, and cancer. Schema of the canonical WNT pathway under aerobic glycolysis in cancer. In the presence of WNT ligands (“on state”), β-catenin accumulates in the cytosol and then translocates to the nucleus to bind TCF-LEF co-transcription factors. This induces the WNT-response gene transcription (CYCLIN D1, cMYC, PDK, MCT-1, fibronectin, etc). Glucose itself activates the canonical WNT pathway. PDK inhibits the PDH complex in mitochondria. Thus, pyruvate cannot be fully converted into acetyl-CoA and cannot enter the TCA cycle. cMYC activates LDH-A which converts cytosolic pyruvate into lactate. MCT-1 favors lactate extrusion out of the cytosol which favors angiogenesis. cMYC increases glutamine entry into both the cytosol and mitochondria. cMYC-induced glutamine enhances aspartate and nucleotide synthesis.
Paper: Multiple Targets of the Canonical WNT/β-Catenin Signaling in Cancers. Yves Lecarpentier, et al. Front Oncol. 2019;9:1248. PMC6876670, F6
Pathway figure: Canonical WNT/Beta-catenin pathway, Warburg glycolysis, and cancer
